U3 small nucleolar ribonucleoprotein protein IMP4
KEGG ortholog K14561
Symbol: IMP4

Pathways:
  Ribosome biogenesis in eukaryotes (map03008)

Functional classification:
  KEGG Orthology (KO) > Brite Hierarchies > Protein families: genetic information processing > Ribosome biogenesis
  Ribosome biogenesis > Eukaryotic type > 90S particles > U3 small nucleolar RNA-associated proteins

Genes in model organisms:
  Homo sapiens (human): IMP4
  Mus musculus (house mouse): Imp4
  Drosophila melanogaster (fruit fly): CG11920
  Caenorhabditis elegans (nematode): ZK795.3
  Saccharomyces cerevisiae (budding yeast): IMP4
  Arabidopsis thaliana (thale cress): IMP4
  Rattus norvegicus (rat): Imp4
  Danio rerio (zebrafish): imp4
  Schizosaccharomyces pombe (fission yeast): imp4
  Oryza sativa japonica (Japanese rice): 4344688

Cross-references:
  COG: COG2136

References:
  Granneman S et al. The human Imp3 and Imp4 proteins form a ternary complex with hMpp10, which only interacts with the U3 snoRNA in 60-80S ribonucleoprotein complexes. Nucleic Acids Res 31:1877-87 (2003) doi:10.1093/nar/gkg300
